CBX2 (chromobox homolog 2)
Signalling relations curated in SPIKE. Organism: Homo sapiens.

Member of: PRC1 (complex)
Interacts with: VCL (IP) [PMID 16189514]; MDFI (IP) [PMID 16189514, 16713569]; H3C1 [PMID 11242053]; KRTAP4-12 (IP) [PMID 16189514, 16713569]